MNXR197277: reaction in the MetaNetX namespace

Reaction: S-adenosyl-L-homocysteine (MNXM1102167) + H(+) (MNXM1) + 1-(3,5-dichloro-2,6-dihydroxy-4-methoxyphenyl)hexan-1-one (MNXM32446) = (S)-S-adenosyl-L-methionine (MNXM1363766) + (3,5-dichloro-2,4,6-trihydroxyphenyl)hexan-1-one (MNXM162874)
Mass and charge balanced.
Compounds:
- S-adenosyl-L-homocysteine (MNXM1102167; chebi:57856), C14H20N6O5S, charge 0, SMILES NC1=NC=NC2=C1N=CN2[C@@H]1O[C@H](CSCC[C@H]([NH3+])C(=O)[O-])[C@@H](O)[C@H]1O
- H(+) (MNXM1; mnx:PROTON), H, charge 1, SMILES [H+]
- 1-(3,5-dichloro-2,6-dihydroxy-4-methoxyphenyl)hexan-1-one (MNXM32446; chebi:90397), C13H15Cl2O4, charge -1, SMILES CCCCCC(=O)C1=C([O-])C(Cl)=C(OC)C(Cl)=C1O
- (S)-S-adenosyl-L-methionine (MNXM1363766; chebi:142094), C15H23N6O5S, charge 1, SMILES C[S@@+](CC[C@H]([NH3+])C(=O)[O-])C[C@H]1O[C@@H](N2C=NC3=C2N=CN=C3N)[C@H](O)[C@@H]1O
- (3,5-dichloro-2,4,6-trihydroxyphenyl)hexan-1-one (MNXM162874; chebi:90398), C12H13Cl2O4, charge -1, SMILES CCCCCC(=O)C1=C(O)C(Cl)=C([O-])C(Cl)=C1O
EC numbers: 2.1.1

The same reaction in each source database:
- SABIO-RK 13503: S-Adenosyl-L-methionine + 1-(3,5-Dichloro-2,4,6-trihydroxyphenyl)hexan-1-one = S-Adenosyl-L-homocysteine + 1-(3,5-Dichloro-2,6-dihydroxy-4-methoxyphenyl)hexan-1-one
